Type: protein
Organism: Homo sapiens

Curated causal relations that act on it:
IL19 (Interleukin-19) up-regulates [this protein] by binding.
  Evidence (PMID 17208301; Homo sapiens): Il-19 signals only through the type i il-20r complex.

IL20 (Interleukin-20) up-regulates [this protein] by binding.
  Evidence (PMID 11163236; Homo sapiens): An IL-20 receptor was identified as a heterodimer of two orphan class II cytokine receptor subunits. Both receptor subunits are expressed in skin and are dramatically upregulated in psoriatic skin. Taken together, these results demonstrate a role in epidermal function and psoriasis for IL-20, a novel cytokine identified solely by bioinformatics analysis.

Regulated entity: IL20RB
Identifier: Q6UXL0
Protein name: Interleukin-20 receptor subunit beta